Clcn2 (MGI:MGI:105061)
Organism: Mus musculus
Type: Gene Ontology causal activity model

Annotated activities:
- Clcn2 acts causally upstream of or within retina development in camera-type eye (results in development of retina) [mutant phenotype: PMID 21052544]
- Clcn2 acts causally upstream of or within cell differentiation involved in salivary gland development (occurs in parotid duct; results in acquisition of features of acinar cell) [mutant phenotype: PMID 11976342]
- Clcn2 has voltage-gated chloride channel activity; occurs in acinar cell; occurs in parotid duct [mutant phenotype: PMID 11976342]